Trim26: innate immunity interactions
Curated in InnateDB. Organism: Mus musculus.

Trim26 interacts with Irf8 (physical association; Trim26 dna). chromatin immunoprecipitation array, macrophage, ascites, PMID 21731497